EC 1.1.3.4: glucose oxidase (BRENDA) (part 13 of 13)

Application (continued):
- energy production (enzyme precipitates coatings of glucose oxidase onto carbon paper for biofuel cell applications. The direct immobilization of enzyme precipitation coatings on hierarchical-structured electrodes with a large surface area can further improve the power density of enzymatic biofuel cells and can make their applications more feasible); Aspergillus niger [Fischback 2012]
- energy production (glucose oxidase/cellulose-carbon nanotube composite paper as a biocompatible bioelectrode for biofuel cells. Glucose oxidase, which is a redox enzyme capable of oxidizing glucose as a renewable fuel using oxygen, is immobilized on the CL-CNT composite paper. Cyclic voltammograms reveal that the GOx/CL-CNT paper electrode shows a pair of well-defined peaks, which agreed well with that of FAD/FADH2, the redox center of glucose oxidase. These results clearly show that the direct electron transfer between the glucose oxidase and the composite electrode is achieved. It is found that the glucose oxidase immobilized on the composite electrode retains catalytic activity for the oxidation of glucose); Aspergillus niger [Won 2013]
- energy production (mutant glucose oxidase (B11-GOx) is obtained from directed protein evolution and wild-type enzyme. Higher glucose oxidation currents are obtained from B11-GOx both in solution and polymer electrodes compared to wild type enzyme. Improved electrocatalytic activity towards electrochemical oxidation of glucose from the mutant enzyme. The enzyme electrode with the mutant enzyme B11-GOx shows a faster electron transfer indicating a better electronic interaction with the polymer mediator. Promising application of enzymes developed by directed evolution tailored for the applications of biosensors and biofuel cells); Aspergillus niger [Yu 2011]
- energy production (triphenylmethane dyes are an alternative for mediated electronic transfer systems in glucose oxidase biofuel cells); Aspergillus niger [La Rotta H. 2011]
- food industry (Horseradish peroxidase, glucose oxidase, and glucose can be applied efficiently to modify several physicochemical properties (especially rheological and emulsifying properties) of soybean protein isolate. Soybean protein products are widely applied in processed foods as important ingredients, due to their higher nutritive values and desirable functional properties. Physical, chemical, and enzymatic modifications can be used to treat food proteins for property improvement); Aspergillus niger [Jiang 2017]
- food industry (food and beverage additive, used for low alcohol wine production, used for glucose removal from dried egg, improvement of color, flavor, and shelf life of food materials, oxygen removal from fruit juices, canned beverages, and from mayonnaise to prevent rancidity, used as ingredient of toothpaste, for the production of gluconic acid, and as a food preservative); Aspergillus niger [Bankar 2009]
- food industry (food processing-additive, used for bread making (GOX is an effective oxidant to produce bread with improved texture and increased loaf volume), and in dry egg powder, used as preservative in packaged food and for reduced alcohol wine production); Aspergillus niger [Wong 2008]
- food industry (potentially useful in food biopreservation, application for the preservation of aquatic products at low-temperatures, good antimicrobial effect against common fish pathogenic bacteria (Listeria monocytogenes and Vibrio parahaemolyticus), excellent freshness preserving agent in the context of the grass carp); Penicillium sp. MX3343 [Yuan 2020]
- food industry (the enzyme is used as food preservative and color stabilizer); Aspergillus niger [Sattari 2013]
- food industry (the enzyme is used in clinical, pharmaceutical, food and chemical industries); Aspergillus niger [Khadivi Derakshan 2017]
- food industry mutant enzyme Y169C/A211C is a good candidate for the bread baking industry. It has a significant effect on bread volume. Its improved thermostability, pH stability, and catalytic activity, its resistance to SDS, maximal enzymatic activity at low temperatures, and high activity under alkaline conditions are valuable properties that in addition to the bread baking industry; Cladosporium neopsychrotolerans [Ge 2020]
- industry (in the textile industry, enzyme GOX is used for bio-bleaching and in oral care products as antimicrobial agent); Aspergillus niger [Marin-Navarro 2015]
- industry (oxygen scavenger, chemical bleaching, used for gluconic acid production and in glucose sensor/assays); Aspergillus niger [Wong 2008]
- industry (the enzyme is used in clinical, pharmaceutical, food and chemical industries); Aspergillus niger [Khadivi Derakshan 2017]
- medicine (analysis of the chronic inflammatory skin disorder Atopic eczema (AE)); Malassezia sympodialis [Zargari 2007]
- pharmaceutical industry (enzyme immobilized both independently and together with catalase in gel of polyvinylalcohol in the form of membranes on cotton base, employment in food and pharmaceutical industries); Penicillium janthinellum [Kozhukharova 1988]
- synthesis (AldO is an enantioselective biocatalyst for the kinetic resolution of racemic 1,2-diols); Streptomyces coelicolor [Van Hellemond 2009]
- synthesis (GOD is used as a commercial source of gluconic acid, which can be produced by the hydrolysis of delta-glucono-1, 5-lactone, the endproduct of GOD catalysis); Aspergillus niger [Bankar 2009]
- synthesis (enzymatic biotransformation of (4R)-limonene to carvone involves addition of glucose oxidase and peroxidase to the biotransformation medium); Aspergillus niger [Trytek 2002]
- synthesis (preparative production of hydroquinone using a column packed with the enzyme immobilized onto alumina, O2 is replaced with benzoquinone); Aspergillus niger [Alberti 1982]
- synthesis (recombinant Aga2-GOx fusion proteins in the Saccharomyces cerevisiae cell wall can be used as immobilized catalysts for the production of gluconic acid); Aspergillus niger [Blazic 2013]
- synthesis (the addition of ferrous ions (Fe2+) induces the formation of hydroxyl radicals from the hydrogen peroxide, which act as initiating species for the microgel synthesis. Poly(N-vinyl)caprolactam (PVCL) microgels are synthesized by precipitation polymerization initiated by the enzyme and a conventional azo-initiator 2,2'-azobis(N-(2-carboxyethyl)-2-methylpropionamidine) tetrahydrate. The use of enzymes in precipitation polymerization leads to the encapsulation of enzymes in formed microgels. After the GOx-induced polymerization and purification of the microgels, high enzyme activity could be determined in the microgels, enabling facile synthesis of core-shell microgels. The glucose oxidase-based initiator system is a powerful and promising alternative to azo- or peroxide-initiated polymerization, leading to the formation of polymers at low synthesis temperatures); Aspergillus niger [Gau 2018]
- synthesis (the enzyme is used in the production of gluconic acid); Aspergillus niger [Sattari 2013]
- synthesis (utilization of recombinant enzyme expressed in the periplasm or on the cell surface of Escherichia coli as biocatalyst in a non-laborious and non-costly whole-cell application for reacting on towards different polyols such as xylitol and sorbitol); Streptomyces coelicolor [van Bloois 2009]

Names used:
- enzyme type X-S; Aspergillus niger [Mecheri 2015]
- type X-S enzyme; Aspergillus niger [Halalipour 2017, Balistreri 2016]
- AldO; Streptomyces coelicolor [van Bloois 2009, Forneris 2008]
- beta-D-glucose oxygen-1-oxidoreductase; Aspergillus niger [Guiseppi-Elie 2009]
- beta-D-glucose/oxygen 1-oxidoreductase; Talaromyces funiculosus [Semashko 2013]
- beta-D-glucose: oxygen 1-oxidoreductase; Aspergillus niger [Guo 2010, Gau 2018]
- beta-D-glucose:O2 1-oxidoreductase; Aspergillus niger [Miron 2008]
- beta-D-glucose:O2-1-oxidoreductase; Penicillium adametzii [Eryomin 2009]
- beta-D-glucose:oxygen 1-oxidoreductase; Aspergillus niger, Penicillium amagasakiense [Bankar 2009, Courjean 2011]
- beta-D-glucose:oxygen oxidoreductase; Aspergillus niger [Wang 2010]
- beta-D-glucose:oxygen-1-oxidoreductase; Aspergillus niger, Penicillium chrysogenum [Wong 2008, Bhatti 2009]
- CngoxA; Cladosporium neopsychrotolerans [Ge 2020]
- glucose-1-oxidase; Aspergillus niger [Wong 2008]
- GO-2; Talaromyces funiculosus [Semashko 2003]
- GOD; Aspergillus niger, Penicillium chrysogenum, Sporidiobolus salmonicolor, Goffeauzyma gastrica, Leucosporidium creatinivorum, Goffeauzyma gilvescens, Cystobasidium laryngis [Zhang 2004, Gupta 2003, Bhatti 2006, Li 2008, Chen 2008, Kumar 2008, Guo 2010, Miron 2008, Bankar 2009, Altikatoglu 2010, Bhatti 2009, Cao 2012, Kagan 2013, Hecht 1993b, Yu 2014, Sattari 2013, Yuivar 2017]
- GOD (type X); Aspergillus niger [Jo 2009]
- GOX; Aspergillus niger, Talaromyces variabilis, Penicillium sp., Helicoverpa armigera, Mucor circinelloides, Fusarium oxysporum f. sp. lycopersici, Penicillium amagasakiense, Spodoptera exigua, Talaromyces funiculosus [Ferreira 2005, Crognale 2006, Rost 2006, Simpson 2007, Burchardt 2008, Bahshi 2008, Wong 2008, Hu 2008, Gao 2009, Wu 2009, He 2009, Moreno-Jimenez 2008, Hashemifard 2010, Macias-Sanchez 2011, Courjean 2011, Afshar 2010, Wang 2010, Tang 2012, Ritter 2013, Seehuber 2013, Zhang 2011, Wohlfahrt 1999, Mecheri 2015, Semashko 2013, Ansari 2016]
- GOX; further papers [Halalipour 2017, Suraniti 2013, Balistreri 2016, Xu 2017, Meng 2014, Kovacevic 2014, Marin-Navarro 2015, Blazic 2013, Todde 2014, Jithendar 2015, Mano 2019, Sedlak 2019, Khadivi Derakshan 2017, Jagathy 2017]
- GOX (type VII-S); Aspergillus niger [Guiseppi-Elie 2009]
- GOX (type X-S); Aspergillus niger [Liu 2009]
- GOxP5; Penicillium sp. MX3343 [Yuan 2020]
- pen-GOx; Penicillium amagasakiense [Janati-Fard 2016]
- yGOXpenag (recombinant enzyme); Penicillium amagasakiense [Courjean 2011]

KM (mM):
- 103 beta-D-glucose pH 7.0, 20-25°C, wild-type enzyme; Cladosporium neopsychrotolerans [Ge 2020]
- 69 beta-D-glucose pH 7.0, 20-25°C, mutant enzyme Y169C/A211C; Cladosporium neopsychrotolerans [Ge 2020]

Organic Solvent Stability:
- SDS wild-type and mutant enzyme Y169C/A211C are highle resistant; Cladosporium neopsychrotolerans [Ge 2020]

Organism:
- Cladosporium neopsychrotolerans A0A5Q2UVJ5 [Ge 2020]
- Cladosporium neopsychrotolerans SL16 A0A5Q2UVJ5 [Ge 2020]

Temperature Range [°C]:
- 40 0°C: about 70% of maximal activity, 40°C: about 80% of maximal activity, recombinant wild-type enzyme; Cladosporium neopsychrotolerans [Ge 2020]
- 50 0°C: about 75% of maximal activity, 40°C: about 75% of maximal activity, mutant enzyme Y169C/A211C; Cladosporium neopsychrotolerans [Ge 2020]

Temperature Stability [°C]:
- 30 1 h, 10% loss of activity, recombinant enzyme; Cladosporium neopsychrotolerans [Ge 2020]
- 40 1 h, no loss of activity, mutant enzyme Y169C/A211C. Half-life of mutant enzyme Y169C/A211C: 720 min. Half-life of wild-type enzyme: 15 min; Cladosporium neopsychrotolerans [Ge 2020]
- 45 1 h, complete loss of activity, recombinant enzyme. 30 min, 60% loss of activity, mutant enzyme Y169C/A211C; Cladosporium neopsychrotolerans [Ge 2020]
- 50.6 Tm-value of wild-type enzyme: 50.6°C; Cladosporium neopsychrotolerans [Ge 2020]
- 58.6 Tm-value of mutant enzyme Y169C/A211C; Cladosporium neopsychrotolerans [Ge 2020]
- wild-type and mutant enzyme Y169C/A211C are cold adapted; Cladosporium neopsychrotolerans [Ge 2020]

kcat (1/s):
- 164 beta-D-glucose pH 7.0, 20-25°C, mutant enzyme Y169C/A211C; Cladosporium neopsychrotolerans [Ge 2020]
- 97 beta-D-glucose pH 7.0, 20-25°C, wild-type enzyme; Cladosporium neopsychrotolerans [Ge 2020]

pH Optimum:
- 7 pH 7.0, 20-25°C, recombinant wild-type enzyme; Cladosporium neopsychrotolerans [Ge 2020]
- 7.5 pH 7.0, 20-25°C, mutant enzyme Y169C/A211C; Cladosporium neopsychrotolerans [Ge 2020]

pH Range:
- 5 10 pH 5.0: about 60% of maximal activity, pH 10.0: about 40% of maximal activity, recombinant wild-type enzyme; Cladosporium neopsychrotolerans [Ge 2020]

References:
[Kozhukharova 1988] Kozhukharova, A.; Kirova, N.; Popova, Y.; Batsalova, K. Properties of glucose oxidase immobilized in gel of polyvinylalcohol (1988), Biotechnol. Bioeng., 32, 245-248.
[Alberti 1982] Alberti, B.N.; Klibanov, A.M. Preparative production of hydroquinone from benzoquinone catalysed by immobilized D-glucose oxidase (1982), Enzyme Microb. Technol., 4, 47-49.
[Trytek 2002] Trytek, M.; Fiedurek, J. Biotransformation of D-limonene to carvone by means of glucose oxidase and peroxidase (2002), Acta Microbiol. Pol., 51, 57-62.
[Zhang 2004] Zhang, W.; Huang, Y.; Dai, H.; Wang, X.; Fan, C.; Li, G. Tuning the redox and enzymatic activity of glucose oxidase in layered organic films and its application in glucose biosensors (2004), Anal. Biochem., 329, 85-90.
[Semashko 2003] Semashko, T.V.; Mikhailova, R.V.; Eremin, A.N. Extracellular glucose oxidase of Penicillium funiculosum 46.1 (2003), Appl. Biochem. Microbiol., 39, 368-374.
[Gupta 2003] Gupta, S.; Mukhopadhyay, L.; Moulik, S.P. Kinetics in microemulsion V. Glucose oxidase catalyzed oxidation of beta-D-glucose in aqueous, micellar and water-in-oil microemulsion media (2003), Indian J. Biochem. Biophys., 40, 340-349.
[Ferreira 2005] Ferreira, L.F.; Taqueda, M.E.; Converti, A.; Vitolo, M.; Pessoa, A. Purification of glucose oxidase from Aspergillus niger by liquid-liquid cationic reversed micelles extraction (2005), Biotechnol. Prog., 21, 868-874.
[Bhatti 2006] Bhatti, H.N.; Madeeha, M.; Asgher, M.; Batool, N. Purification and thermodynamic characterization of glucose oxidase from a newly isolated strain of Aspergillus niger (2006), Can. J. Microbiol., 52, 519-524.
[Crognale 2006] Crognale, S.; Pulci, V.; Brozzoli, V.; Petruccioli, M.; Federici, F. Expression of Penicillium variabile P16 glucose oxidase gene in Pichia pastoris and characterization of the recombinant enzyme (2006), Enzyme Microb. Technol., 39, 1230-1235.
[Rost 2006] Rost, D.; Welker, A.; Welker, J.; Millonig, G.; Berger, I.; Autschbach, F.; Schuppan, D.; Mueller, S. Liver-homing of purified glucose oxidase: A novel in vivo model of physiological hepatic oxidative stress (H(2)O(2)) (2006), J. Hepatol., 46, 482-491.
[Simpson 2007] Simpson, C.; Jordaan, J.; Gardiner, N.S.; Whiteley, C. Isolation, purification and characterization of a novel glucose oxidase from Penicillium sp. CBS 120262 optimally active at neutral pH (2007), Protein Expr. Purif., 51, 260-266.
[Zargari 2007] Zargari, A.; Selander, C.; Rasool, O.; Ghanem, M.; Gadda, G.; Crameri, R.; Scheynius, A. Mala s12 is a major allergen in patients with atopic eczema and has sequence similarities to the GMC oxidoreductase family (2007), Allergy, 62, 695-703.
[Li 2008] Li, J.; Yu, J. Fabrication of Prussian Blue modified ultramicroelectrode for GOD imaging using scanning electrochemical microscopy (2008), Bioelectrochemistry, 72, 102-106.
[Burchardt 2008] Burchardt, M.; Wittstock, G. Kinetic studies of glucose oxidase in polyelectrolyte multilayer films by means of scanning electrochemical microscopy (SECM) (2008), Bioelectrochemistry, 72, 66-76.
[Chen 2008] Chen, S.; Chen, W.; Xue, G. Electrogeneration of polypyrrole/alginate films for immobilization of glucose oxidase (2008), Macromol. Biosci., 8, 478-483.
[Kumar 2008] Kumar, J.; DSouza, S.F. Preparation of PVA membrane for immobilization of GOD for glucose biosensor (2008), Talanta, 75, 183-188.
[Van Hellemond 2009] Van Hellemond, E.; Vermote, L.; Koolen, W.; Sonke, T.; Zandvoort, E.; Heuts, D.; Janssen, D.; Fraaije, M. Exploring the biocatalytic scope of alditol oxidase from Streptomyces coelicolor (2009), Adv. Synth. Catal., 351, 1523-1530.
[Bahshi 2008] Bahshi, L.; Frasconi, M.; Tel-Vered, R.; Yehezkeli, O.; Willner, I. Following the biocatalytic activities of glucose oxidase by electrochemically cross-linked enzyme-Pt nanoparticles composite electrodes (2008), Anal. Chem., 80, 8253-8259.
[Guo 2010] Guo, Y.; Lu, F.; Zhao, H.; Tang, Y.; Lu, Z. Cloning and heterologous expression of glucose oxidase gene from Aspergillus niger Z-25 in Pichia pastoris (2010), Appl. Biochem. Biotechnol., 162, 498-509.
[Wong 2008] Wong, C.M.; Wong, K.H.; Chen, X.D. Glucose oxidase: natural occurrence, function, properties and industrial applications (2008), Appl. Microbiol. Biotechnol., 78, 927-938.
[van Bloois 2009] van Bloois, E.; Winter, R.T.; Janssen, D.B.; Fraaije, M.W. Export of functional Streptomyces coelicolor alditol oxidase to the periplasm or cell surface of Escherichia coli and its application in whole-cell biocatalysis (2009), Appl. Microbiol. Biotechnol., 83, 679-687.
[Hu 2008] Hu, Y.H.; Leung, D.W.; Kang, L.; Wang, C.Z. Diet factors responsible for the change of the glucose oxidase activity in labial salivary glands of Helicoverpa armigera (2008), Arch. Insect Biochem. Physiol., 68, 113-121.
[Miron 2008] Miron, J.; Vazquez, J.; Gonzalez, M.; Murado, M. Joint effect of nitrogen and phosphorous on glucose oxidase production by Aspergillus niger: Discussion of an experimental design with a risk of co-linearity (2008), Biochem. Eng. J., 40, 54-63.
[Forneris 2008] Forneris, F.; Heuts, D.; Delvecchio, M.; Rovida, S.; Fraaije, M.; Mattevi, A. Structural analysis of the catalytic mechanism and stereoselectivity in Streptomyces coelicolor alditol oxidase (2008), Biochemistry, 47, 978-985.
[Gao 2009] Gao, F.; Courjean, O.; Mano, N. An improved glucose/O2 membrane-less biofuel cell through glucose oxidase purification (2009), Biosens. Bioelectron., 25, 356-361.
[Bankar 2009] Bankar, S.B.; Bule, M.V.; Singhal, R.S.; Ananthanarayan, L. Glucose oxidase - an overview (2009), Biotechnol. Adv., 27, 489-501.
[Jo 2009] Jo, S.M.; Lee, H.Y.; Kim, J.C. Glucose-sensitivity of liposomes incorporating conjugates of glucose oxidase and poly(N-isopropylacrylamide-co-methacrylic acid-co-octadecylacrylate) (2009), Int. J. Biol. Macromol., 45, 421-426.
[Guiseppi-Elie 2009] Guiseppi-Elie, A.; Choi, S.; Geckeler, K. Ultrasonic processing of enzymes: Effect on enzymatic activity of glucose oxidase (2009), J. Mol. Catal. B, 58, 118-123.
[Wu 2009] Wu, X.; Zhao, B.; Wu, P.; Zhang, H.; Cai, C. Effects of ionic liquids on enzymatic catalysis of the glucose oxidase toward the oxidation of glucose (2009), J. Phys. Chem. B, 113, 13365-13373.
[He 2009] He, C.; Liu, J.; Xie, L.; Zhang, Q.; Li, C.; Gui, D.; Zhang, G.; Wu, C. Activity and thermal stability improvements of glucose oxidase upon adsorption on core-shell PMMA-BSA nanoparticles (2009), Langmuir, 25, 13456-13460.
[Moreno-Jimenez 2008] Moreno-Jimenez, R.; Garcia-Soto, J.; Martinez-Cadena, G. Small GTP-binding proteins are associated with chitosomes and vesicles carrying glucose oxidase from Mucor circinelloides (2008), Microbiology, 154, 842-851.
[Liu 2009] Liu, Q.; Rauth, A.M.; Liu, J.; Babakhanian, K.; Wang, X.; Bendayan, R.; Wu, X.Y. Characterization of a microsphere formulation containing glucose oxidase and its in vivo efficacy in a murine solid tumor model (2009), Pharm. Res., 26, 2343-2357.
[Hashemifard 2010] Hashemifard, N.; Mohsenifar, A.; Ranjbar, B.; Allameh, A.; Lotfi, A.S.; Etemadikia, B. Fabrication and kinetic studies of a novel silver nanoparticles-glucose oxidase bioconjugate (2010), Anal. Chim. Acta, 675, 181-184.
[Macias-Sanchez 2011] Macias-Sanchez, K.; Garcia-Soto, J.; Lopez-Ramirez, A.; Martinez-Cadena, G. Rho1 and other GTP-binding proteins are associated with vesicles carrying glucose oxidase activity from Fusarium oxysporum f. sp. lycopersici (2011), Antonie van Leeuwenhoek, 99, 671-680.
[Altikatoglu 2010] Altikatoglu, M.; Basaran, Y.; Arioz, C.; Ogan, A.; Kuzu, H. Glucose oxidase-dextran conjugates with enhanced stabilities against temperature and pH (2010), Appl. Biochem. Biotechnol., 160, 2187-2197.
[Eryomin 2009] Eryomin, A.; Zhukovskaya, L.; Mikhailova, R. Effect of salts and Triton X-100 on ultrafiltration purification and properties of extracellular glucose oxidase from Penicillium adametzii LF F-2044.1 (2009), Appl. Biochem. Microbiol., 45, 248-257.
[Bhatti 2009] Bhatti, H.; Saleem, N. Characterization of glucose oxidase from Penicillium notatum (2009), Food Technol. Biotechnol., 47, 331-335.
[Courjean 2011] Courjean, O.; Mano, N. Recombinant glucose oxidase from Penicillium amagasakiense for efficient bioelectrochemical applications in physiological conditions (2011), J. Biotechnol., 151, 122-129.
[Afshar 2010] Afshar, K.; Dufresne, P.J.; Pan, L.; Merkx-Jacques, M.; Bede, J.C. Diet-specific salivary gene expression and glucose oxidase activity in Spodoptera exigua (Lepidoptera: Noctuidae) larvae (2010), J. Insect Physiol., 56, 1798-1806.
[Wang 2010] Wang, Q.; Xu, W.; Wu, P.; Zhang, H.; Cai, C.; Zhao, B. New insights into the effects of thermal treatment on the catalytic activity and conformational structure of glucose oxidase studied by electrochemistry, IR spectroscopy, and theoretical calculation (2010), J. Phys. Chem. B, 114, 12754-12764.
[Cao 2012] Cao, X.; Li, Y.; Zhang, Z.; Yu, J.; Qian, J.; Liu, S. Catalytic activity and stability of glucose oxidase/horseradish peroxidase co-confined in macroporous silica foam (2012), Analyst, 137, 5785-5791.
[Tang 2012] Tang, Q.; Hu, Y.; Kang, L.; Wang, C.Z. Characterization of glucose-induced glucose oxidase gene and protein expression in Helicoverpa armigera larvae (2012), Arch. Insect Biochem. Physiol., 79, 104-119.
[Ritter 2013] Ritter, D.W.; Roberts, J.R.; McShane, M.J. Glycosylation site-targeted PEGylation of glucose oxidase retains native enzymatic activity (2013), Enzyme Microb. Technol., 52, 279-285.
[Kagan 2013] Kagan, M.; Kivirand, K.; Rinken, T. Modulation of enzyme catalytic properties and biosensor calibration parameters with chlorides: Studies with glucose oxidase (2013), Enzyme Microb. Technol., 53, 278-282.
[Seehuber 2013] Seehuber, A.; Dahint, R. Conformation and activity of glucose oxidase on homogeneously coated and nanostructured surfaces (2013), J. Phys. Chem. B, 117, 6980-6989.
[Zhang 2011] Zhang, Y.; Rochefort, D. Activity, conformation and thermal stability of laccase and glucose oxidase in poly(ethyleneimine) microcapsules for immobilization in paper (2011), Process Biochem., 46, 993-1000.
[Wohlfahrt 1999] Wohlfahrt, G.; Witt, S.; Hendle, J.; Schomburg, D.; Kalisz, H.M.; Hecht, H.J. 1.8 and 1.9 A resolution structures of the Penicillium amagasakiense and Aspergillus niger glucose oxidases as a basis for modelling substrate complexes (1999), Acta Crystallogr. Sect. D, 55, 969-977.
[Hecht 1993b] Hecht, H.J.; Schomburg, D.; Kalisz, H.; Schmid, R.D. The 3D structure of glucose oxidase from Aspergillus niger. Implications for the use of GOD as a biosensor enzyme (1993), Biosens. Bioelectron., 8, 197-203.
[Mecheri 2015] Mecheri, B.; De Porcellinis, D.; Campana, P.T.; Rainer, A.; Trombetta, M.; Marletta, A.; Oliveira, O.N.; Licoccia, S. Tuning structural changes in glucose oxidase for enzyme fuel cell applications (2015), ACS Appl. Mater. Interfaces, 7, 28311-28318 .
[Semashko 2013] Semashko, T.; Mikhailova, R.; Ramanaviciene, A.; Ramanavicius, A. Specificity of glucose oxidase from Penicillium funiculosum 46.1 towards some redox mediators (2013), Appl. Biochem. Biotechnol., 171, 1739-1749 .
[Ansari 2016] Ansari, Z.; Karimi, A.; Ebrahimi, S.; Emami, E. Improvement in ligninolytic activity of Phanerochaete chrysosporium cultures by glucose oxidase (2016), Biochem. Eng. J., 105, 332-338 .
[Yu 2014] Yu, J.; Zhang, Y.; Liu, S. Enzymatic reactivity of glucose oxidase confined in nanochannels (2014), Biosens. Bioelectron., 55, 307-312 .
[Halalipour 2017] Halalipour, A.; Duff, M.R.; Howell, E.E.; Reyes-De-Corcuera, J.I. Glucose oxidase stabilization against thermal inactivation using high hydrostatic pressure and hydrophobic modification (2017), Biotechnol. Bioeng., 114, 516-525 .
[Suraniti 2013] Suraniti, E.; Courjean, O.; Gounel, S.; Tremey, E.; Mano, N. Uncovering and redesigning a key amino acid of glucose oxidase for improved biotechnological applications (2013), Electroanalysis, 25, 606-611 .
[Balistreri 2016] Balistreri, N.; Gaboriau, D.; Jolivalt, C.; Launay, F. Covalent immobilization of glucose oxidase on mesocellular silica foams Characterization and stability towards temperature and organic solvents (2016), J. Mol. Catal. B, 127, 26-33 .
[Janati-Fard 2016] Janati-Fard, F.; Housaindokht, M.; Monhemi, H. Investigation of structural stability and enzymatic activity of glucose oxidase and its subunits (2016), J. Mol. Catal. B, 134, 16-24 .
[Xu 2017] Xu, G.; Xu, Y.; Li, A.; Chen, T.; Liu, J. Enzymatic bioactivity investigation of glucose oxidase modified with hydrophilic or hydrophobic polymers via in situ RAFT polymerization (2017), J. Polym. Sci. A, 55, 1289-1293 .
[Meng 2014] Meng, Y.; Zhao, M.; Yang, M.; Zhang, Q.; Hao, J.; Meng, Y. Production and characterization of recombinant glucose oxidase from Aspergillus niger expressed in Pichia pastoris (2014), Lett. Appl. Microbiol., 58, 393-400 .
[Kovacevic 2014] Kovacevic, G.; Blazic, M.; Draganic, B.; Ostafe, R.; Gavrovic-Jankulovic, M.; Fischer, R.; Prodanovic, R. Cloning, heterologous expression, purification and characterization of M12 mutant of Aspergillus niger glucose oxidase in yeast Pichia pastoris KM71H (2014), Mol. Biotechnol., 56, 305-311 .
[Marin-Navarro 2015] Marin-Navarro, J.; Roupain, N.; Talens-Perales, D.; Polaina, J. Identification and structural analysis of amino acid substitutions that increase the stability and activity of Aspergillus niger glucose oxidase (2015), PLoS ONE, 10, e0144289 .
[Blazic 2013] Blazic, M.; Kovacevic, G.; Prodanovic, O.; Ostafe, R.; Gavrovic-Jankulovic, M.; Fischer, R.; Prodanovic, R. Yeast surface display for the expression, purification and characterization of wild-type and B11 mutant glucose oxidases (2013), Protein Expr. Purif., 89, 175-180 .
[Todde 2014] Todde, G.; Hovmoeller, S.; Laaksonen, A.; Mocci, F. Glucose oxidase from Penicillium amagasakiense characterization of the transition state of its denaturation from molecular dynamics simulations (2014), Proteins, 82, 2353-2363 .
[Jithendar 2015] Jithendar, T.; Sairam, K.; Verma, V. Research journal of pharmaceutical, biological and chemical sciences purification, characterization, thermostability and shelf life studies of glucose oxidase from Aspergillus niger PIL7 (2015), Res. J. Pharm. Biol. Chem. Sci., 6, 1666-1678 .
[Sattari 2013] Sattari, Z.; Pourfaizi, H.; Dehghan, G.; Amani, M.; Moosavi-Movahedi, A. Thermal inactivation and conformational lock studies on glucose oxidase (2013), Struct. Chem., 24, 1105-1110 .
[Yu 2011] Yu, E.; Prodanovic, R.; Güven, G.; Ostafe, R.; Schwaneberg, U. Electrochemical oxidation of glucose using mutant glucose oxidase from directed protein evolution for biosensor and biofuel cell applications (2011), Appl. Biochem. Biotechnol., 165, 1448-1457 .
[Won 2013] Won, K.; Kim, Y.; An, S.; Lee, H.; Park, S.; Choi, Y.; Kim, J.; Hwang, H.; Kim, H.; Kim, H.; Lee, S. Glucose oxidase/cellulose-carbon nanotube composite paper as a biocompatible bioelectrode for biofuel cells (2013), Appl. Biochem. Biotechnol., 171, 1194-1202 .
[Fischback 2012] Fischback, M.; Kwon, K.; Lee, I.; Shin, S.; Park, H.; Kim, B.; Kwon, Y.; Jung, H.; Kim, J.; Ha, S. Enzyme precipitate coatings of glucose oxidase onto carbon paper for biofuel cell applications (2012), Biotechnol. Bioeng., 109, 318-324 .
[La Rotta H. 2011] La Rotta H., C.; Ciniciato, G.; Gonzalez, E. Triphenylmethane dyes, an alternative for mediated electronic transfer systems in glucose oxidase biofuel cells (2011), Enzyme Microb. Technol., 48, 487-497 .
[Yuivar 2017] Yuivar, Y.; Barahona, S.; Alcaino, J.; Cifuentes, V.; Baeza, M. Biochemical and thermodynamical characterization of glucose oxidase, invertase, and alkaline phosphatase secreted by antarctic yeasts (2017), Front. Mol. Biosci., 4, 86 .
[Mano 2019] Mano, N. Engineering glucose oxidase for bioelectrochemical applications (2019), Bioelectrochemistry, 128, 218-240 .
[Ge 2020] Ge, J.; Jiang, X.; Liu, W.; Wang, Y.; Huang, H.; Bai, Y.; Su, X.; Yao, B.; Luo, H. Characterization, stability improvement, and bread baking applications of a novel cold-adapted glucose oxidase from Cladosporium neopsychrotolerans SL16 (2020), Food Chem., 310, 125970 .
[Yuan 2020] Yuan, M.; Ning, C.; Yang, S.; Liang, Q.; Mou, H.; Liu, Z. A new cold-active glucose oxidase from Penicillium high-level expression and application in fish preservation (2020), Front. Microbiol., 11, 606007 .
[Gau 2018] Gau, E.; Flecken, F.; Ksiazkiewicz, A.; Pich, A. Enzymatic synthesis of temperature-responsive poly(N-vinylcaprolactam) microgels with glucose oxidase (2018), Green Chem., 20, 431-439 .
[Jiang 2017] Jiang, P.; Liu, H.; Zhao, X.; Ding, Q. Physicochemical properties of soybean protein isolate affected by the cross-linking with horseradish peroxidase, glucose oxidase and glucose (2017), J. Food Meas. Charact., 11, 1196-1202 .
[Sedlak 2019] Sedlak, E.; Sedlakova, D.; Marek, J.; Hancar, J.; Garajova, K.; Zoldak, G. Ion-specific protein/water interface determines the Hofmeister effect on the kinetic stability of glucose oxidase (2019), J. Phys. Chem. B, 123, 7965-7973 .
[Khadivi Derakshan 2017] Khadivi Derakshan, F.; Darvishi, F.; Dezfulian, M.; Madzak, C. Expression and characterization of glucose oxidase from Aspergillus niger in Yarrowia lipolytica (2017), Mol. Biotechnol., 59, 307-314 .
[Jagathy 2017] Jagathy, K.; Kalpana, K.; Rajeshkumar, S. Production, optimization, characterization and immobilization of glucose oxidase from Aspergillus species (2017), Res. J. Pharm. Technol., 10, 1924-1928 .